Nitrate reduction (assimilation) in Salmonella paratyphi A (strain ATCC 9150 / SARB42)

Class: Nitrogen metabolism

Member: Cytochrome c-552, gene nrfA (SPA4094), UniProt Q5PJ02, EC 1.7.2.2
  6 Fe(III)-[cytochrome c] + NH4(+) + 2 H2O = 6 Fe(II)-[cytochrome c] + nitrite + 8 H(+) [RHEA:13089]
  Cofactors: Ca(2+), heme c
  Location: Periplasm
  Evidence for the pathway: by sequence model
